FYB1: pathway-derived functional interactions
Reactome functional interaction network. Organism: Homo sapiens.

- FYB1 is acted on by [activation] CD247, CD3D, CD3E, CD3G, CD4, FYN, HLA-DRA, HLA-DRB1, TRAV3, TRB.
- FYB1 is acted on by [expression control] CEBPB.
- FYB1 is functionally linked, without direction, to [same complex, shared input] CD47, ENAH, GRAP2, LAT, LCP2, SIRPA, SKAP2, VASP.
- FYB1 is inhibited by (-) [inhibition] PTPN11.